MIR520G (microRNA 520g)
Signalling relations curated in SPIKE. Organism: Homo sapiens.

Downstream: MIR520G inhibits (-) VEGFA. ELISA [Ye 2008, PMID 18320040]